Organism: Rhodopseudomonas palustris (strain BisB5)

Sub-pathway: L-tryptophan from chorismate
Step 2 of 5: Anthranilate phosphoribosyltransferase, gene trpD (RPD_2828), UniProt Q136D3, EC 2.4.2.18
  N-(5-phospho-beta-D-ribosyl)anthranilate + diphosphate = 5-phospho-alpha-D-ribose 1-diphosphate + anthranilate [RHEA:11768]
  Cofactors: Mg(2+)
  Function: Catalyzes the transfer of the phosphoribosyl group of 5-phosphorylribose-1-pyrophosphate (PRPP) to anthranilate to yield N-(5'-phosphoribosyl)-anthranilate (PRA).
  Evidence for the pathway: by sequence model
Step 3 of 5: N-(5'-phosphoribosyl)anthranilate isomerase, gene trpF (RPD_0196), UniProt Q13EQ3, EC 5.3.1.24
  N-(5-phospho-beta-D-ribosyl)anthranilate = 1-(2-carboxyphenylamino)-1-deoxy-D-ribulose 5-phosphate [RHEA:21540]
  Evidence for the pathway: by sequence model
Step 4 of 5: Indole-3-glycerol phosphate synthase, gene trpC (RPD_2829), UniProt Q136D2, EC 4.1.1.48
  1-(2-carboxyphenylamino)-1-deoxy-D-ribulose 5-phosphate + H(+) = (1S,2R)-1-C-(indol-3-yl)glycerol 3-phosphate + CO2 + H2O [RHEA:23476]
  Evidence for the pathway: by sequence model
Step 5 of 5: Tryptophan synthase alpha chain, gene trpA (RPD_0198), UniProt Q13EQ1, EC 4.2.1.20
  (1S,2R)-1-C-(indol-3-yl)glycerol 3-phosphate + L-serine = D-glyceraldehyde 3-phosphate + L-tryptophan + H2O [RHEA:10532]
  Function: The alpha subunit is responsible for the aldol cleavage of indoleglycerol phosphate to indole and glyceraldehyde 3-phosphate.
  Evidence for the pathway: by sequence model
Step 5 of 5: Tryptophan synthase beta chain, gene trpB (RPD_0197), UniProt Q13EQ2, EC 4.2.1.20
  (1S,2R)-1-C-(indol-3-yl)glycerol 3-phosphate + L-serine = D-glyceraldehyde 3-phosphate + L-tryptophan + H2O [RHEA:10532]
  Cofactors: pyridoxal 5'-phosphate
  Function: The beta subunit is responsible for the synthesis of L-tryptophan from indole and L-serine.
  Evidence for the pathway: by sequence model

Pathway: L-tryptophan biosynthesis (amino-acid biosynthesis) in Rhodopseudomonas palustris (strain BisB5).
